2310022A10Rik: innate immunity interactions
Curated in InnateDB. Organism: Mus musculus.

- Stat4 interacts with 2310022A10Rik (transcriptional regulation; 2310022A10Rik dna). chromatin immunoprecipitation array, CD4-positive helper T cell, PMID 19710469